Data on one enzyme class from the literature (BRENDA)
Substrates and products in Fischerella muscicola: 3-geranyl-3-[(Z)-2-isocyanoethenyl]-1H-indole -> 12-epi-fischerindole U [Li 2017]
Function in Fischerella muscicola: physiological function (enzyme is involved in ring formation and stereochemical control in the biosynthesis of fischerindoles. FisC directly produces 12-epi-fischerindole U) [Li 2017]
pH optimum in Fischerella muscicola: 7.8 (assay at) [Li 2017]
Temperature optimum in Fischerella muscicola: 37 °C (assay at) [Li 2017]
Cloning in Fischerella muscicola: expression in Escherichia coli [Li 2017]
Natural substrates and products in Fischerella sp. SAG 46.79: 3-geranyl-3-[(Z)-2-isocyanoethenyl]-1H-indole -> 12-epi-fischerindole U [Li 2017]
Function in Fischerella sp. SAG 46.79: physiological function (enzyme is involved in ring formation and stereochemical control in the biosynthesis of fischerindoles. FisC directly produces 12-epi-fischerindole U) [Li 2017]
pH optimum in Fischerella sp. SAG 46.79: 7.8 (assay at) [Li 2017]
Temperature optimum in Fischerella sp. SAG 46.79: 37 °C (assay at) [Li 2017]
Cloning in Fischerella sp. SAG 46.79: expression in Escherichia coli [Li 2017]
Substrates and products in Fischerella muscicola UTEX 1829: 3-geranyl-3-[(Z)-2-isocyanoethenyl]-1H-indole -> 12-epi-fischerindole U [Li 2017]

Enzyme: EC 5.5.1.33: 12-epi-fischerindole U synthase.
MetaCyc pathways: 12-epi-fischerindole biosynthesis
Protein in Fischerella muscicola: A0A1L1VVY8 [Li 2017]
Names used in Fischerella muscicola: fimC5 [Li 2017]
Protein in Fischerella sp. SAG 46.79: A0A1P8VSL7 [Li 2017]
Names used in Fischerella sp. SAG 46.79: fisC [Li 2017]
Protein in Fischerella muscicola UTEX 1829: A0A1L1VVY8 [Li 2017]

References:
[Li 2017] Li, S.; Lowell, A.; Newmister, S.; Yu, F.; Williams, R.; Sherman, D. Decoding cyclase-dependent assembly of hapalindole and fischerindole alkaloids (2017), Nat. Chem. Biol., 13, 467-469 .